Type: protein
Organism: Homo sapiens

Curated causal relations that act on it:
ATM (Serine-protein kinase ATM) up-regulates [this protein] by phosphorylation at Ser278 (LMKFIYTsQYDNCLT).
  Evidence (PMID 19412162; Homo sapiens, breast cancer cell, prostate gland cancer cell): We find that dna damage induced by gamma-irradiation results in increased [this protein] levels, which requires phosphorylation of [this protein] by the ddr-initiating kinase atm

CDC20 (Cell division cycle protein 20 homolog) destabilizes [this protein] by binding.
  Evidence (PMID 29343641; Homo sapiens, HEK-293T cell): Here we show that the low levels of [this protein] are maintained through proteasomal degradation by anaphase-promoting complex/cyclosome (APC/C). We find that the APC/C coactivators CDH1 and CDC20 bind to a destruction-box (D-box) motif present in [this protein] to promote its polyubiquitination and degradation in a cell-cycle-regulated manner, which requires phosphorylation of [this protein] on serine-33 by the prosurvival kinase AKT.

CDH1 (Cadherin-1) destabilizes [this protein] by binding.
  Evidence (PMID 29343641; Homo sapiens, HEK-293T cell): Here we show that the low levels of [this protein] are maintained through proteasomal degradation by anaphase-promoting complex/cyclosome (APC/C). We find that the APC/C coactivators CDH1 and CDC20 bind to a destruction-box (D-box) motif present in [this protein] to promote its polyubiquitination and degradation in a cell-cycle-regulated manner, which requires phosphorylation of [this protein] on serine-33 by the prosurvival kinase AKT.

AKT1 (RAC-alpha serine/threonine-protein kinase) destabilizes [this protein] by phosphorylation at Ser33 (AETAAADsEPDTDPE).
  Evidence (PMID 29343641; Homo sapiens, HEK-293T cell): Here we show that the low levels of [this protein] are maintained through proteasomal degradation by anaphase-promoting complex/cyclosome (APC/C). We find that the APC/C coactivators CDH1 and CDC20 bind to a destruction-box (D-box) motif present in [this protein] to promote its polyubiquitination and degradation in a cell-cycle-regulated manner, which requires phosphorylation of [this protein] on serine-33 by the prosurvival kinase AKT.

Regulated entity: FBXO31
Identifier: Q5XUX0
Protein name: F-box only protein 31